Ortholog: lytic cellulose monooxygenase (C4-dehydrogenating)
KEGG ortholog K22033
EC: 1.14.99.56

Functional classification
  KEGG Orthology (KO) > Not Included in Pathway or Brite > Unclassified: metabolism > Enzymes with EC numbers
  Enzymes > 1. Oxidoreductases > 1.14  Acting on paired donors, with incorporation or reduction of molecular oxygen > 1.14.99  Miscellaneous > 1.14.99.56  lytic cellulose monooxygenase (C4-dehydrogenating)

Cross-references
  CAZy: AA10

References
  Forsberg Z et al. Structural and functional characterization of a conserved pair of bacterial cellulose-oxidizing lytic polysaccharide monooxygenases. Proc Natl Acad Sci U S A 111:8446-51 (2014) PMID:24912171
